Pam16 (MGI:MGI:1913699)
GO-CAM causal activity model. Organism: Mus musculus.

Annotated activities:
- Pam16 acts causally upstream of or within DNA biosynthetic process [mutant phenotype: PMID 20719856]
- Pam16 acts causally upstream of or within negative regulation of apoptotic signaling pathway [mutant phenotype: PMID 20719856]
Other statements:
- Pam16 (located in cytoplasm) [direct assay: PMID 12704206]
- Pam16 (located in mitochondrial inner membrane) [high throughput direct assay: PMID 12865426]
- Pam16 (located in mitochondrion) [high throughput direct assay: PMID 18614015]